Organism: Homo sapiens
EC: 1.-.-.-
Location: Membrane; Multi-pass membrane protein (Potential)
General function: Involved in dopamine beta-monooxygenase activity
Specific function: Ferric-chelate reductases reduce Fe(3+) to Fe(2+) before its transport from the endosome to the cytoplasm
Domains: DOMON (PF03351), Reeler (PF02014)

## Associated metabolites
Heme

## Gene Ontology
Function: monooxygenase activity; oxidoreductase activity, acting on paired donors, with incorporation or reduction of molecular oxygen, reduced ascorbate as one donor, and incorporation of one atom of oxygen; dopamine beta-monooxygenase activity; oxidoreductase activity; catalytic activity
Process: histidine catabolic process; histidine metabolic process; histidine family amino acid metabolic process; cellular amino acid metabolic process; cellular amino acid and derivative metabolic process; cellular metabolic process; metabolic process

## References
PMID 14702039, PMID 16710414, PMID 16169296

Protein: Ferric-chelate reductase 1 (gene FRRS1, UniProt Q6ZNA5, HMDBP08648, locus 1p21.2); also called SDR-2, Stromal cell-derived receptor 2